Pathway: capsule polysaccharide biosynthesis
Organism: Rhizobium meliloti (strain 1021) (Ensifer meliloti) (Sinorhizobium meliloti)

Class: Capsule biogenesis

Member: Capsular polysaccharide biosynthesis protein RkpI, gene rkpI (R00574), UniProt Q52938
  Location: Cell membrane; Multi-pass membrane protein
  Function: Involved in antigen K (capsular polysaccharide) biosynthesis.
Member: UDP-glucose 6-dehydrogenase, gene rkpK (R01082), UniProt O54068, EC 1.1.1.22
  UDP-alpha-D-glucose + 2 NAD(+) + H2O = UDP-alpha-D-glucuronate + 2 NADH + 3 H(+) [RHEA:23596] PMID:9765575
  Evidence for the pathway: experimental (PMID:9765575)
